Data on one enzyme class from the literature (BRENDA)
Natural substrates and products in Rattus norvegicus: a (3E,5Z)-alka-3,5-dienoyl-CoA -> a (2E,4E)-alka-2,4-dienoyl-CoA [He 1995, Chen 1994, Luo 1994, Luthria 1995, Filppula 1998, Modis 1998]
Substrates and products in Rattus norvegicus: 3,5,8,11,14-eicosapentaenoyl-CoA -> 2,4,8,11,14-eicosapentaenoyl-CoA (22% and 13% activity in peroxisomes and mitochondria, respectively, compared to 3,5-octadienoyl-CoA) [He 1995]; 3,5-octadienoyl-CoA -> 2,4-octadienoyl-CoA (100% activity in peroxisomes and mitochondria) [He 1995]; 3,5-tetradecadienoyl-CoA -> 2,4-tetradecadienoyl-CoA (29% and 36% activity in peroxisomes and mitochondria, respectively, compared to 3,5-octadienoyl-CoA) [He 1995]; DELTA3,DELTA5-decadienoyl-CoA -> trans-2,trans-4-decadienoyl-CoA [Chen 1994]; DELTA3,DELTA5-dienoyl-CoA -> trans-2,trans-4-dienoyl-CoA [Chen 1994]; DELTA3,DELTA5-dodecadienoyl-CoA -> trans-2,trans-4-dodecadienoyl-CoA [Chen 1994]; DELTA3,DELTA5-tetradecadienoyl-CoA -> trans-2,trans-4-tetradecadienoyl-CoA [Chen 1994]; 3,5-cis-octadienoyl-CoA -> 2,4-octadienoyl-CoA (best substrate) [Luo 1994]; 3,5-trans-octadienoyl-CoA -> 2,4-octadienoyl-CoA [Luo 1994]; no activity with 2-trans-5-trans-octadienoyl-CoA [Luo 1994]; 2-trans-4,7,10-hexadecatetraenoyl-CoA -> 3,5,7,10-hexadecatetraenoyl-CoA [Luthria 1995]; a (3E,5Z)-alka-3,5-dienoyl-CoA -> a (2E,4E)-alka-2,4-dienoyl-CoA [Filppula 1998]; the enzyme also has a low 2-enoyl-CoA hydratase 1 (crotonase) activity, generating L-3-hydroxydecanoyl-CoA from trans-2-decenoyl-CoA. The enzyme has no activity with trans-3-decenoyl-CoA; products: (not stated) [Filppula 1998]; 3-trans,5-cis-dienoyl-CoA -> 2-trans,4-trans-dienoyl-CoA [Modis 1998]
Inhibitors (-) in Rattus norvegicus: Nycodenz [He 1995]; Triton X-100 [He 1995]
KM in Rattus norvegicus: 0.0014 mM for DELTA3,DELTA5-tetradecadienoyl-CoA (at pH 8.0 and 37°C) [Chen 1994]; 0.0059 mM for DELTA3,DELTA5-dodecadienoyl-CoA (at pH 8.0 and 37°C) [Chen 1994]; 0.0109 mM for DELTA3,DELTA5-decadienoyl-CoA (at pH 8.0 and 37°C) [Chen 1994]; 0.0075 mM for 3,5-cis-octadienoyl-CoA (at pH 8.0 and 25°C) [Luo 1994]; 0.0118 mM for 3,5-trans-octadienoyl-CoA (at pH 8.0 and 25°C) [Luo 1994]
Expression in Rattus norvegicus: up-regulated (the enzyme expression is inducible by clofibrate treatment) [Chen 1994]
Localisation in Rattus norvegicus: mitochondrion [He 1995, Chen 1994, Luo 1994, Filppula 1998, Modis 1998]; peroxisome [He 1995, Luthria 1995, Modis 1998]
Source tissue in Rattus norvegicus: liver [He 1995, Chen 1994, Luo 1994, Luthria 1995, Filppula 1998]
Subunits in Rattus norvegicus: x * 32000, mitochondrial enzyme, SDS-PAGE [He 1995]; x * 66000, peroxisomal enzyme, SDS-PAGE [He 1995]; homotetramer (4 * SDS-PAGE) [Chen 1994]; homotetramer (4 * 32000, SDS-PAGE) [Luo 1994]; homohexamer 6 * 32000, mature mitochondrial enzyme form, SDS-PAGE [Filppula 1998]; homohexamer 6 * 36000, peroxisomal enzyme form, SDS-PAGE [Filppula 1998]; hexamer (x-ray crystallography) [Modis 1998]
Molecular weight in Rattus norvegicus: 200000 Da (gel filtration) [Chen 1994]; 126000 Da (gel filtration) [Luo 1994]; 170000 gel filtration [Filppula 1998]
pH optimum in Rattus norvegicus: 8 [Luo 1994]
pH range in Rattus norvegicus: 5-10 (half-maximal activities at pH 5.0 and 10.0) [Luo 1994]
pI in Rattus norvegicus: 6.5 (isoelectric focusing) [Chen 1994]
Crystal structure in Rattus norvegicus: hanging drop vapor diffusion method, using 1.75 M magnesium sulphate, 100 mM Tris-HCl, pH 8.75, 2% (w/v) ethylene glycol, 1 mM dithiothreitol, 1 mM EDTA, and 1 mM sodium azide [Modis 1998]
Cloning in Rattus norvegicus: expressed in Escherichia coli [Modis 1998]
Purification in Rattus norvegicus: ammonium sulfate precipitation, Matrex gel red A, blue Sepharose, DEAE-cellulose, CM-cellulose, hydroxylapatite, and Sepharose CL6B column chromatographies, and gel fitration [Chen 1994]; PEG precipitation, Q Sepharo column chromatography, Sepharose CL-6B column chromatography, and hydroxylapatite column chromatography [Luo 1994]; DEAE-Sephacel column chromatography, Resource S column chromatography, and Superdex 200 gel filtration [Filppula 1998]
Specific activity (µmol/min/mg) in Rattus norvegicus: 0.06 with 3,5,8,11,14-eicosapentaenoyl-CoA as substrate, pH and temperature not specified in the publication [Filppula 1998]
Natural substrates and products in Arabidopsis thaliana: a (3E,5Z)-alka-3,5-dienoyl-CoA -> a (2E,4E)-alka-2,4-dienoyl-CoA [Goepfert 2005]
Substrates and products in Arabidopsis thaliana: 3,5,8,11,14-eicosapentenoyl-CoA -> 2,4,8,11,14-eicosapentenoyl-CoA [Goepfert 2005]
Expression in Arabidopsis thaliana: up-regulated (enzyme expression is particularly induced during seed germination) [Goepfert 2005]
Localisation in Arabidopsis thaliana: peroxisome [Goepfert 2005]
Subunits in Arabidopsis thaliana: x * 29920, calculated from amino acid sequence [Goepfert 2005]
pI in Arabidopsis thaliana: 7.6 (calculated from amino acid sequence) [Goepfert 2005]
Cloning in Arabidopsis thaliana: expressed in Escherichia coli BL21(DE3) cells [Goepfert 2005]
Purification in Arabidopsis thaliana: His-Select nickel affinity column chromatography [Goepfert 2005]
Natural substrates and products in Saccharomyces cerevisiae: a (3E,5Z)-alka-3,5-dienoyl-CoA -> a (2E,4E)-alka-2,4-dienoyl-CoA [Gurvitz 1999]
Substrates and products in Saccharomyces cerevisiae: 3,5,8,11,14-eicosapentenoyl-CoA -> 2,4,8,11,14-eicosapentenoyl-CoA [Gurvitz 1999]; a (3E,5Z)-alka-3,5-dienoyl-CoA -> a (2E,4E)-alka-2,4-dienoyl-CoA [Gurvitz 1999]
Expression in Saccharomyces cerevisiae: enzyme expression is oleic acid-inducible (up-regulated) [Gurvitz 1999]
Localisation in Saccharomyces cerevisiae: peroxisome [Gurvitz 1999]
Natural substrates and products in Saccharomyces cerevisiae BJ1991: a (3E,5Z)-alka-3,5-dienoyl-CoA -> a (2E,4E)-alka-2,4-dienoyl-CoA [Gurvitz 1999]
Substrates and products in Saccharomyces cerevisiae BJ1991: 3,5,8,11,14-eicosapentenoyl-CoA -> 2,4,8,11,14-eicosapentenoyl-CoA [Gurvitz 1999]; a (3E,5Z)-alka-3,5-dienoyl-CoA -> a (2E,4E)-alka-2,4-dienoyl-CoA [Gurvitz 1999]

Enzyme: EC 5.3.3.21: DELTA3,5-DELTA2,4-dienoyl-CoA isomerase.
MetaCyc pathways: fatty acid beta-oxidation V (unsaturated, odd number, di-isomerase-dependent); oleate beta-oxidation (reductase-dependent, yeast)
Protein in Rattus norvegicus: studied in [He 1995, Chen 1994, Luo 1994, Luthria 1995]; Echs1 (P14604) [Filppula 1998]; Ech1 (Q62651) [Modis 1998]
Names used in Rattus norvegicus: DELTA3,5,DELTA2,4-dienoyl-CoA isomerase [He 1995, Luo 1994, Luthria 1995, Modis 1998]; dienoyl-CoA isomerase [He 1995, Modis 1998]; DELTA3,DELTA5-t-2,t-4-dienoyl-CoA isomerase [Chen 1994]; DELTA3,5-DELTA2,4-dienoyl-CoA isomerase [Filppula 1998]; ECH1p [Filppula 1998]; enoyl-CoA hydratase [Filppula 1998]
Protein in Arabidopsis thaliana: studied in [Goepfert 2005]
Names used in Arabidopsis thaliana: DCI1 [Goepfert 2005]; DELTA3,5, DELTA2,4-dienoyl-CoA isomerase [Goepfert 2005]; DELTA3,5, DELTA2,4-dienoyl-coenzyme A isomerase [Goepfert 2005]
Protein in Saccharomyces cerevisiae: studied in [Gurvitz 1999]
Names used in Saccharomyces cerevisiae: DCI1 [Gurvitz 1999]; DELTA3,5-DELTA2,4-dienoyl-CoA isomerase [Gurvitz 1999]; YOR180c [Gurvitz 1999]
Protein in Saccharomyces cerevisiae BJ1991: studied in [Gurvitz 1999]

References:
[He 1995] He, X.; Shoukry, K.; Chu, S.; Yang, J.; Sprecher, H.; Schulz, H. Peroxisomes contain DELTA3,5,DELTA2,4-dienoyl-CoA isomerase and thus possess all enzymes required for the beta-oxidation of unsaturated fatty acids by a novel reductase-dependent pathway (1995), Biochem. Biophys. Res. Commun., 215, 15-22 .
[Chen 1994] Chen, L.; Jin, S.; Tserng, K. Purification and mechanism of DELTA3,DELTA5-t-2,t-4-dienoyl-CoA isomerase from rat liver (1994), Biochemistry, 33, 10527-10534 .
[Luo 1994] Luo, M.; Smeland, T.; Shoukry, K.; Schulz, H. DELTA3,5,DELTA2,4-dienoyl-CoA isomerase from rat liver mitochondria purification and characterization of a new enzyme involved in the beta-oxidation of unsaturated fatty acids (1994), J. Biol. Chem., 269, 2384-2388 .
[Luthria 1995] Luthria, D.; Baykousheva, S.; Sprecher, H. Double bond removal from odd-numbered carbons during peroxisomal beta-oxidation of arachidonic acid requires both 2,4-dienoyl-CoA reductase and DELTA3,5,DELTA2,4-dienoyl-CoA isomerase (1995), J. Biol. Chem., 270, 13771-13776 .
[Filppula 1998] Filppula, S.A.; Yagi, A.I.; Kilpelaeinen, S.H.; Novikov, D.; FitzPatrick, D.R.; Vihinen, M.; Valle, D.; Hiltunen, J.K. DELTA3,5-DELTA2,4-dienoyl-CoA isomerase from rat liver. Molecular characterization (1998), J. Biol. Chem., 273, 349-355 .
[Gurvitz 1999] Gurvitz, A.; Mursula, A.; Yagi, A.; Hartig, A.; Ruis, H.; Rottensteiner, H.; Hiltunen, J. Alternatives to the isomerase-dependent pathway for the beta-oxidation of oleic acid are dispensable in Saccharomyces cerevisiae. Identification of YOR180c/DCI1 encoding peroxisomal DELTA3,5-DELTA2,4-dienoyl-CoA isomerase (1999), J. Biol. Chem., 274, 24514-24521 .
[Goepfert 2005] Goepfert, S.; Vidoudez, C.; Rezzonico, E.; Hiltunen, J.; Poirier, Y. Molecular identification and characterization of the Arabidopsis DELTA3,5, DELTA2,4-dienoyl-coenzyme A isomerase, a peroxisomal enzyme participating in the beta-oxidation cycle of unsaturated fatty acids (2005), Plant Physiol., 138, 1947-1956 .
[Modis 1998] Modis, Y.; Filppula, S.; Novikov, D.; Norledge, B.; Kalervo Hiltunen, J.; Wierenga, R. The crystal structure of dienoyl-CoA isomerase at 1.5 A resolution reveals the importance of aspartate and glutamate sidechains for catalysis (1998), Structure, 6, 957-970 .